A drug

## Properties
  Formula: C29H50O2
  Exact mass: 430.3811
  Mol weight: 430.71

## Efficacy
  Supplement (vitamin E)

This drug is Tocopherol (JP18).
KEGG drug D02332
Also called: dl-alpha-Tocopherol

## Classification
  Anatomical Therapeutic Chemical (ATC) classification > A ALIMENTARY TRACT AND METABOLISM > A11 VITAMINS > A11H OTHER PLAIN VITAMIN PREPARATIONS > A11HA Other plain vitamin preparations > A11HA03 Tocopherol (vit E)
  Classification of Japanese OTC drugs > Nourishing tonics and health supplements > 34 Vitamin E based drugs
  Risk category of Japanese OTC drugs > Third-class OTC drugs > Inorganic and organic chemicals > Tocopherol
  Drugs listed in the Japanese Pharmacopoeia > Chemicals

## Comment
  ATC code: A11HA03
  Chemical structure group: DG00129
  Product (DG00129): D01530<JP> D01735<JP>
  Product (mixture): D04805<JP>

## Cross-references
  CAS: 10191-41-0
  PubChem: 7849391
  LigandBox: D02332
